RHEA:46672: aldosterone + NADPH + H(+) = 5beta-dihydroaldosterone + NADP(+)

Participants:
- aldosterone: CHEBI:27584; formula C21H28O5, charge 0; SMILES C[C@]12CCC(=O)C=C1CC[C@@H]1[C@@H]2[C@@H](O)C[C@]2(C=O)[C@@H](C(=O)CO)CC[C@@H]12
- NADPH [NADPH(4−)]: CHEBI:57783; formula C21H26N7O17P3, charge -4; SMILES NC(=O)C1=CN([C@@H]2O[C@H](COP(=O)([O-])OP(=O)([O-])OC[C@H]3O[C@@H](n4cnc5c(N)ncnc54)[C@H](OP(=O)([O-])[O-])[C@@H]3O)[C@@H](O)[C@H]2O)C=CC1
- H(+) [hydron]: CHEBI:15378; formula H, charge 1; SMILES [H+]
- 5beta-dihydroaldosterone [5β-dihydroaldosterone]: CHEBI:86389; formula C21H30O5, charge 0; SMILES C[C@]12CCC(=O)C[C@H]1CC[C@@H]1[C@@H]2[C@@H](O)C[C@]2(C=O)[C@@H](C(=O)CO)CC[C@@H]12
- NADP(+) [NADP(3−)]: CHEBI:58349; formula C21H25N7O17P3, charge -3; SMILES NC(=O)c1ccc[n+]([C@@H]2O[C@H](COP(=O)([O-])OP(=O)([O-])OC[C@H]3O[C@@H](n4cnc5c(N)ncnc54)[C@H](OP(=O)([O-])[O-])[C@@H]3O)[C@@H](O)[C@H]2O)c1
Reaction SMILES (left to right): [H][C@@]12CC[C@]([H])(C(=O)CO)[C@@]1(C=O)C[C@H](O)[C@@]1([H])[C@@]2([H])CCC2=CC(=O)CC[C@@]21C.NC(=O)C1=CN([C@@H]2O[C@H](COP(=O)([O-])OP(=O)([O-])OC[C@H]3O[C@@H](N4C=NC5=C4N=CN=C5N)[C@H](OP(=O)([O-])[O-])[C@@H]3O)[C@@H](O)[C@H]2O)C=CC1.[H+]>>[H][C@]12CC[C@@]3([H])[C@]4([H])CC[C@]([H])(C(=O)CO)[C@@]4(C=O)C[C@H](O)[C@]3([H])[C@@]1(C)CCC(=O)C2.NC(=O)C1=CC=C[N+]([C@@H]2O[C@H](COP(=O)([O-])OP(=O)([O-])OC[C@H]3O[C@@H](N4C=NC5=C4N=CN=C5N)[C@H](OP(=O)([O-])[O-])[C@@H]3O)[C@@H](O)[C@H]2O)=C1
Status: approved, chemically balanced.
Gene Ontology function: GO:0047787 Delta4-3-oxosteroid 5beta-reductase activity
Specific form of: a 3-oxo-5beta-steroid + NADP(+) = a 3-oxo-Delta(4)-steroid + NADPH + H(+) (RHEA:54412)

Enzymes curated in Swiss-Prot (4 proteins, 4 organisms):
- Homo sapiens (Human): AKR1D1, Aldo-keto reductase family 1 member D1 (P51857; experimental; PMID:11342103, PMID:21255593)
- Mus musculus (Mouse): Akr1d1, Aldo-keto reductase family 1 member D1 (Q8VCX1; physiological direction left-to-right; by similarity)
- Oryctolagus cuniculus (Rabbit): AKR1D1, Aldo-keto reductase family 1 member D1 (Q9TV64; physiological direction left-to-right; by similarity)
- Rattus norvegicus (Rat): Akr1d1, Aldo-keto reductase family 1 member D1 (P31210; physiological direction left-to-right; by similarity)

Literature: PMID:21255593
